Purine and Pyrimidine Biosynthesis in Escherichia coli 536
Subsystem of iECP_1309, a genome-scale metabolic model of Escherichia coli 536. It holds 26 reactions and 22 genes.

1. Phosphoribosylaminoimidazole carboxylase (mutase rxn), EC 5.4.99.18
   5-amino-1-(5-phospho-D-ribosyl)imidazole-4-carboxylate <-> 5-phosphoribosyl-5-carboxyaminoimidazole  (cytosol)
   Genes: ECP_0583

2. Aspartate carbamoyltransferase, EC 2.1.3.2
   L-Aspartate + Carbamoyl phosphate -> N-Carbamoyl-L-aspartate + H+ + Phosphate  (cytosol)
   Genes: (ECP_4494 and ECP_4495) or ECP_4495

3. Dihydroorotase, EC 3.5.2.3
   (S)-Dihydroorotate + H2O <-> N-Carbamoyl-L-aspartate + H+  (cytosol)
   Genes: ECP_1054

4. CTP synthase (glutamine), EC 6.3.4.2
   ATP + L-Glutamine + H2O + UTP -> ADP + CTP + L-Glutamate + 2 H+ + Phosphate  (cytosol)
   Genes: ECP_2761

5. Dihydoorotic acid dehydrogenase (quinone8)
   (S)-Dihydroorotate + Ubiquinone-8 -> Orotate + Ubiquinol-8  (cytosol)
   Genes: ECP_0950

6. Orotate phosphoribosyltransferase, EC 2.4.2.10
   Orotidine 5'-phosphate + Diphosphate <-> Orotate + 5-Phospho-alpha-D-ribose 1-diphosphate  (cytosol)
   Genes: ECP_3740

7. Glutamine phosphoribosyldiphosphate amidotransferase, EC 2.4.2.14
   L-Glutamine + H2O + 5-Phospho-alpha-D-ribose 1-diphosphate -> L-Glutamate + Diphosphate + 5-Phospho-beta-D-ribosylamine  (cytosol)
   Genes: ECP_2351

8. Phosphoribosylglycinamide synthase, EC 6.3.4.13
   ATP + Glycine + 5-Phospho-beta-D-ribosylamine <-> ADP + N1-(5-Phospho-D-ribosyl)glycinamide + H+ + Phosphate  (cytosol)
   Genes: ECP_4218

9. Phosphoribosylglycinamide formyltransferase, EC 2.1.2.2
   10-Formyltetrahydrofolate + N1-(5-Phospho-D-ribosyl)glycinamide <-> N2-Formyl-N1-(5-phospho-D-ribosyl)glycinamide + H+ + 5,6,7,8-Tetrahydrofolate  (cytosol)
   Genes: ECP_2502

10. Phosphoribosylformylglycinamidine synthase, EC 6.3.5.3
   ATP + N2-Formyl-N1-(5-phospho-D-ribosyl)glycinamide + L-Glutamine + H2O -> ADP + 2-(Formamido)-N1-(5-phospho-D-ribosyl)acetamidine + L-Glutamate + H+ + Phosphate  (cytosol)
   Genes: ECP_2559

11. Phosphoribosylaminoimidazole synthase, EC 6.3.3.1
   ATP + 2-(Formamido)-N1-(5-phospho-D-ribosyl)acetamidine -> ADP + 5-amino-1-(5-phospho-D-ribosyl)imidazole + 2 H+ + Phosphate  (cytosol)
   Genes: ECP_2501

12. Phosphoribosylaminoimidazole carboxylase, EC 6.3.4.18
   5-amino-1-(5-phospho-D-ribosyl)imidazole + ATP + Bicarbonate -> 5-phosphoribosyl-5-carboxyaminoimidazole + ADP + H+ + Phosphate  (cytosol)
   Genes: ECP_0582

13. Phosphoribosylaminoimidazolecarboxamide formyltransferase, EC 2.1.2.3
   10-Formyltetrahydrofolate + 5-Amino-1-(5-Phospho-D-ribosyl)imidazole-4-carboxamide <-> 5-Formamido-1-(5-phospho-D-ribosyl)imidazole-4-carboxamide + 5,6,7,8-Tetrahydrofolate  (cytosol)
   Genes: ECP_4219

14. IMP cyclohydrolase, EC 2.1.2.3, 3.5.4.10
   H2O + IMP <-> 5-Formamido-1-(5-phospho-D-ribosyl)imidazole-4-carboxamide  (cytosol)
   Genes: ECP_4219

15. GAR transformylase-T, EC 2.1.2.-
   ATP + Formate + N1-(5-Phospho-D-ribosyl)glycinamide -> ADP + N2-Formyl-N1-(5-phospho-D-ribosyl)glycinamide + H+ + Phosphate  (cytosol)
   Genes: ECP_1793

16. Dihydroorotic acid (menaquinone-8)
   (S)-Dihydroorotate + Menaquinone 8 -> Menaquinol 8 + Orotate  (cytosol)
   Genes: ECP_0950

17. Orotidine-5'-phosphate decarboxylase, EC 4.1.1.23
   H+ + Orotidine 5'-phosphate -> CO2 + UMP  (cytosol)
   Genes: ECP_1334

18. Phosphoribosylaminoimidazolesuccinocarboxamide synthase, EC 6.3.2.6
   5-amino-1-(5-phospho-D-ribosyl)imidazole-4-carboxylate + L-Aspartate + ATP -> (S)-2-[5-Amino-1-(5-phospho-D-ribosyl)imidazole-4-carboxamido]succinate + ADP + H+ + Phosphate  (cytosol)
   Genes: ECP_2490

19. Adenylosuccinate lyase, EC 4.3.2.2
   (S)-2-[5-Amino-1-(5-phospho-D-ribosyl)imidazole-4-carboxamido]succinate <-> 5-Amino-1-(5-Phospho-D-ribosyl)imidazole-4-carboxamide + Fumarate  (cytosol)
   Genes: ECP_1126

20. Adenylsuccinate lyase, EC 4.3.2.2
   N6-(1,2-Dicarboxyethyl)-AMP <-> AMP + Fumarate  (cytosol)
   Genes: ECP_1126

21. Fumarate dependent DHORD, EC 1.3.98.1
   (S)-Dihydroorotate + Fumarate -> Orotate + Succinate  (cytosol)

22. Phosphoribosylaminoimidazolesuccinocarboxamide synthase, EC 6.3.2.6
   5-amino-1-(5-phospho-D-ribosyl)imidazole-4-carboxylate + L-Aspartate + ATP <-> (S)-2-[5-Amino-1-(5-phospho-D-ribosyl)imidazole-4-carboxamido]succinate + ADP + H+ + Phosphate  (cytosol)
   Genes: ECP_2490

23. Adenylosuccinate synthase, EC 6.3.4.4
   L-Aspartate + GTP + IMP -> N6-(1,2-Dicarboxyethyl)-AMP + GDP + 2 H+ + Phosphate  (cytosol)
   Genes: ECP_4422

24. GMP reductase, EC 1.7.1.7
   GMP + 2 H+ + NADPH -> IMP + NADP+ + Ammonium  (cytosol)
   Genes: ECP_0105

25. IMP dehydrogenase, EC 1.1.1.205
   H2O + IMP + NAD+ -> H+ + NADH + Xanthosine 5'-phosphate  (cytosol)
   Genes: ECP_2510

26. GMP synthase, EC 6.3.5.2
   ATP + L-Glutamine + H2O + Xanthosine 5'-phosphate -> AMP + L-Glutamate + GMP + 2 H+ + Diphosphate  (cytosol)
   Genes: ECP_2509

Genes: ECP_0583, ECP_1126, ECP_4422, ECP_4219, ECP_0582, ECP_4494, ECP_4495, ECP_2761, ECP_0950, ECP_1054, ECP_2502, ECP_1793, ECP_2351, ECP_0105, ECP_2509, ECP_2510, ECP_1334, ECP_3740, ECP_4218, ECP_2501, ECP_2490, ECP_2559